Curated chemical-gene interactions, Comparative Toxicogenomics Database
Organism: Pimephales promelas

The compound results in decreased expression of mRNA:
- ACTB1, ACTN3A, ANP32B, ATP1B1A, ATP5PB, CEBPB, CTRB1, EEF1G, EF-1A, HEY1, KRT5, MYHZ2, PCDH9, PPIA, PSMB5, RPL12, RPL4, RPS15, SLITRK4, TMSB4X (PMID 19020976)

The compound results in increased expression of mRNA:
- ARFGEF1, CTRB1, KRT4, LDB3B, MYHZ1.1, PSMB7, PSMD4, PVALB1, RACK1, RPS5, SMNDC1, STMN1, SYT1, TACC2, TMSB4X, TNNT3A, TPMA, TTN.2 (PMID 19020976)

The compound affects the expression of mRNA:
- EIF2S3 (PMID 19020976)

Compound: Copper Sulfate (MeSH D019327)
